invasin B
KEGG ortholog K13285
Symbol: sipB, ipaB, bipB

Pathways
  Bacterial invasion of epithelial cells (map05100)
  Shigellosis (map05131)
  Salmonella infection (map05132)

Networks
  Salmonella (nt06181)
  Shigella (nt06182)
  NLR signaling (nt06521)
  Shigella IpaB to NLRC4 Inflammasome signaling pathway (N00949)
  Shigella IpaB/C/D to ITGA/B-TALIN/VINCULIN signaling pathway (N01081)
  Salmonella SipB to Inflammasome signaling pathway (N01126)

Functional classification
  KEGG Orthology (KO) > Brite Hierarchies > Protein families: signaling and cellular processes > Transporters
  Transporters > Other transporters > Pores ion channels

Cross-references
  TC: 1.C.36.3

References
  Hernandez LD et al. A Salmonella protein causes macrophage cell death by inducing autophagy. J Cell Biol 163:1123-31 (2003) doi:10.1083/jcb.200309161
  Tran Van Nhieu G et al. Bacterial signals and cell responses during Shigella entry into epithelial cells. Cell Microbiol 2:187-93 (2000) doi:10.1046/j.1462-5822.2000.00046.x
